Pathway figure: Targeting the PI3K-AKT-mTOR signaling network in cancer
Paper: Targeting the PI3K-AKT-mTOR signaling network in cancer. Khurum H. Khan, et al. Chin J Cancer. 2013 May;32(5):253-265. PMC3845556, Figure 1
Candidate Homo sapiens genes, from OCR of the figure and alias matching: IGF1, IGF2, PTEN, TSC2, TSC1, RHEB, MTOR

Caption: PI3K signaling impacts on cell growth, survival, differentiation, and proliferation. The pointed arrows represent activation of substrates, while blunt arrows represent inhibition. Activation of membrane kinases, such as insulin-like growth factor-1 (IGF1), by external growth factors can initiate activation of intracellular signaling pathways. AKT is phosphorylated downstream of PI3K with various effects, including the activation of mammalian target of rapamycin (mTOR). mTOR phosphorylates p70S6 and 4E-binding protein 1 (4EBP-1), which then leads to an increased translation of mRNA that encodes several cell cycle regulators. These effects are controlled by the tuberous sclerosis 1 (TSC1)-TSC2 complex. The Ras-Raf-MEK-MAPK pathway has its own distinct downstream effects, but also converges with the PI3K-AKT pathway. Future combination regimens involving targeted agents against this signaling network include the concomitant or sequential blockade of these pathways. PTEN, phosphatase and tensin homolog; HIF-1α, hypoxia-inducible factor-1α; MAPK, mitogen-activated protein kinase.
